A compound

## Properties
Formula: C9H6O4
Exact mass: 178.0266
Mol weight: 178.14

## Reactions
Umbelliferone <=> this compound (R09016)
Geranyl diphosphate + this compound <=> Diphosphate + 8-Geranylesculetin (R11603, EC 2.5.1.138)
S-Adenosyl-L-methionine + this compound <=> S-Adenosyl-L-homocysteine + Isoscopoletin (R12842, EC 2.1.1.-)
S-Adenosyl-L-methionine + this compound <=> S-Adenosyl-L-homocysteine + Scopoletin (R12844, EC 2.1.1.-)
this compound + NADPH + Oxygen + H+ <=> 6,7,8-Trihydroxycoumarin + NADP+ + H2O (R12879, EC 1.14.14.-)
Caffeoyl-CoA <=> this compound (R12880)

## Pathways
Biosynthesis of various plant secondary metabolites (map00999)
Biosynthesis of phenylpropanoids (map01061)
Biosynthesis of secondary metabolites (map01110)

## Classification
Phytochemical compounds > Phenylpropanoids > Coumarins > Coumarins

Name of this compound: Esculetin
KEGG compound C09263
Also called: Aesculetin

## Cross-references
CAS: 305-01-1
PubChem: 11454
ChEBI: 490095
KNApSAcK: C00002471
PDB-CCD: HFC[PDBj]
NIKKAJI: J5.493C
